plastoquinol-9 biosynthesis II (MetaCyc pathway)

6 reactions in ModelSEED biochemistry, ordered through shared intermediates.

1. 4-Hydroxybenzoate + Solanesyl diphosphate => PPi + Nonaprenyl-4-hydroxybenzoate
  solanesyl-diphosphate:4-hydroxybenzoate nonaprenyltransferase, rxn05034; EC 2.5.1.39
2. H+ + Nonaprenyl-4-hydroxybenzoate => CO2 + 2-nonaprenylphenol
  RXN-9238.c, rxn13044; EC 4.1.1.-, 4.1.1.98
3. NADPH + O2 + H+ + 2-nonaprenylphenol => H2O + NADP + 2-(all-trans-nonaprenyl)benzene-1,4-diol
  unnamed reaction, rxn40906
4. S-Adenosyl-L-methionine + 2-(all-trans-nonaprenyl)benzene-1,4-diol <=> S-Adenosyl-homocysteine + H+ + 2-Methyl-6-solanyl-1,4-benzoquinol
  unnamed reaction, rxn43747
5. H2O + 2-Methyl-6-solanyl-1,4-benzoquinol => 5 H+ + Nonaprenyl-4-hydroxybenzoate
  RXN-12944.c, rxn23267
6. S-Adenosyl-L-methionine + 2-Methyl-6-solanyl-1,4-benzoquinol <=> S-Adenosyl-homocysteine + H+ + Plastoquinol-9
  RXN-2762.c, rxn23805; EC 2.1.1.-

Classes: Plastoquinol Biosynthesis; Quinol and Quinone Biosynthesis; Cofactor, Prosthetic Group, Electron Carrier, and Vitamin Biosynthesis